Pathway figure: Pattern recognition receptor signaling by palmitoylation
Paper: Regulation of pattern recognition receptor signaling by palmitoylation. Xiaocui Li, et al. iScience. 2025 Feb 21;28(2). PMC11772949, F7
Automatic matches of the figure's words to Homo sapiens gene names (unchecked): NLRP3, ZDHHC5, SMPDL3B, IL18, GSDMD, ZDHHC7, ZDHHC14, ZDHHC9

Caption: Regulation of the NLRP3 inflammasome signaling pathways of PRRs mediated by protein palmitoylationAfter stimulation, NLRP3 recruits ASC and forms an ASC prion-like oligomer to interact with pro-caspase-1 to be composed of an inflammasome, leading to caspase-1 activation. Caspase-1 cleaves gasdermin D (GSDMD) and the proinflammatory cytokines pro-IL1β and pro-IL18, causing the production of the N-terminal fragment GSDMD (GSDMD-NT), IL1β and IL18. Then, GSDMD-NT oligomerizes and forms GSDMD pores in the membrane, leading to the release of IL1β and IL18 and the induction of cell pyroptosis. GSDMD can be palmitoylated at Cys191/Cys192 (human/mouse) to facilitate its cleavage, and its transport to the membrane. ZDHHC5, ZDHHC7, ZDHHC9, and ZDHHC14 have been shown to act as palmitoylases of GSDMD-NT. APT2 inhibits palmitoylation of GSDMD-NT on the membrane, promoting GSDMD oligomerization and the formation of GSDMD pores. In addition, SMPDL38 palmitoylation controlled by ZDHHC5 inhibits NLRP3 inflammasome activation
